Predicted human protein complexes, hu.MAP 2.0, confidence level 2 of 5 (1 is the highest)

Complex 06284: ZSWIM7, SWSAP1
Complex 06293: METTL21C, BCKDK
Complex 06297: SNAP29, SKA3, SKA1, SKA2
Complex 06300: SYT1, SYT2, SYT5
Complex 06316: HSPB1, CRYAB
Complex 06318: SUPT20H, TADA2B, SUPT7L, TADA1, SGF29, TAF6L, TADA3
Complex 06328: HSD17B14, ADH5, HAGH
Complex 06354: HNRNPUL2, NUSAP1, KPNB1, KPNA2, IPO7
Complex 06371: DDX39B, DDX39A
Complex 06389: MRPL55, MRPL46, MRPL40, MRPL48
Complex 06391: MYH3, TPM2, MYH7
Complex 06398: STAU1, PRKRA
Complex 06401: AKAP14, EFCAB7, SPA17
Complex 06413: H2BC18, RBM34
Complex 06416: ECH1, ECI2
Complex 06417: SOX14, SOX21, SOX2
Complex 06419: BICRA, SS18, BRD9
Complex 06421: ITPA, HYI
Complex 06422: CDC42BPA, LURAP1L
Complex 06423: REG1B, REG1A
Complex 06426: NFKBIB, MCC
Complex 06435: PARVA, PARVG, LIMS1, PARVB, RSU1, ILK
Complex 06454: KIDINS220, XPR1
Complex 06463: TAF10, TAF4, TAF7, AK6
Complex 06469: METAP1, ZNG1A, ZNG1F, ZNG1B
Complex 06472: NEURL4, HERC2
Complex 06481: GGPS1, TUSC1
Complex 06493: NEU2, PEX5
Complex 06500: KCTD1, KCTD3
Complex 06504: NR1D1, NR1D2
Complex 06506: PIK3CA, PIK3R3, IRS2
Complex 06508: SPANXA1;SPANXA2, SPANXA1
Complex 06523: TERF2IP, TERF2
Complex 06528: TOP3A, RMI1, RMI2
Complex 06538: NSFL1C, FGGY
Complex 06540: FIP1L1, CPSF3, SYMPK, CPSF1, WDR33, CPSF4, CPSF2
Complex 06545: DCAF1, DDA1
Complex 06559: SUPT20H, YEATS2, TADA2A, KAT2A, KAT14, SGF29, KAT2B, TADA3, MBIP, ZZZ3
Complex 06560: SNU13, PRPF3, LSM4, TUT1
Complex 06573: RNF166, HECTD2